Drug: Losartan potassium and hydrochlorothiazide (JP19)
KEGG drug D07895
Also called: Hydrochlorothiazide and losartan potassium; Hyzaar (TN); Losarhyd (TN)

Properties
- Component: Hydrochlorothiazide, Losartan potassium

Efficacy
- Antihypertensive

Diseases
- Hypertension

Metabolism
- Enzyme: CYP2C9

Interactions
- DDI search

Class
- Cardiovascular agent
- DG01925  Renin-angiotensin system inhibitor
- DG03231  Antihypertensive
- Metabolizing enzyme substrate
- DG01642  CYP2C9 substrate

Products
- LOSARTAN POTASSIUM AND HYDROCHLOROTHIAZIDE (A-S Medication Solutions), LOSARTAN POTASSIUM AND HYDROCHLOROTHIAZIDE (A-S Medication Solutions), LOSARTAN POTASSIUM AND HYDROCHLOROTHIAZIDE (A-S Medication Solutions), LOSARTAN POTASSIUM AND HYDROCHLOROTHIAZIDE (A-S Medication Solutions), LOSARTAN POTASSIUM AND HYDROCHLOROTHIAZIDE (A-S Medication Solutions), LOSARTAN POTASSIUM AND HYDROCHLOROTHIAZIDE (A-S Medication Solutions), LOSARTAN POTASSIUM AND HYDROCHLOROTHIAZIDE (A-S Medication Solutions), LOSARTAN POTASSIUM AND HYDROCHLOROTHIAZIDE (A-S Medication Solutions), LOSARTAN POTASSIUM AND HYDROCHLOROTHIAZIDE (A-S Medication Solutions), LOSARTAN POTASSIUM AND HYDROCHLOROTHIAZIDE (A-S Medication Solutions), LOSARTAN POTASSIUM AND HYDROCHLOROTHIAZIDE (A-S Medication Solutions), LOSARTAN POTASSIUM AND HYDROCHLOROTHIAZIDE (A-S Medication Solutions), LOSARTAN POTASSIUM AND HYDROCHLOROTHIAZIDE (A-S Medication Solutions), LOSARTAN POTASSIUM AND HYDROCHLOROTHIAZIDE (Alembic Pharmaceuticals Limited), LOSARTAN POTASSIUM AND HYDROCHLOROTHIAZIDE (Alembic Pharmaceuticals), LOSARTAN POTASSIUM AND HYDROCHLOROTHIAZIDE (Aphena Pharma Solutions - Tennessee), LOSARTAN POTASSIUM AND HYDROCHLOROTHIAZIDE (Aurobindo Pharma Limited), LOSARTAN POTASSIUM AND HYDROCHLOROTHIAZIDE (AvKARE), LOSARTAN POTASSIUM AND HYDROCHLOROTHIAZIDE (Bryant Ranch Prepack), LOSARTAN POTASSIUM AND HYDROCHLOROTHIAZIDE (Bryant Ranch Prepack), LOSARTAN POTASSIUM AND HYDROCHLOROTHIAZIDE (Bryant Ranch Prepack), LOSARTAN POTASSIUM AND HYDROCHLOROTHIAZIDE (Bryant Ranch Prepack), LOSARTAN POTASSIUM AND HYDROCHLOROTHIAZIDE (Bryant Ranch Prepack), LOSARTAN POTASSIUM AND HYDROCHLOROTHIAZIDE (Bryant Ranch Prepack), LOSARTAN POTASSIUM AND HYDROCHLOROTHIAZIDE (Bryant Ranch Prepack), LOSARTAN POTASSIUM AND HYDROCHLOROTHIAZIDE (Bryant Ranch Prepack), LOSARTAN POTASSIUM AND HYDROCHLOROTHIAZIDE (Bryant Ranch Prepack), LOSARTAN POTASSIUM AND HYDROCHLOROTHIAZIDE (Bryant Ranch Prepack), LOSARTAN POTASSIUM AND HYDROCHLOROTHIAZIDE (Bryant Ranch Prepack), LOSARTAN POTASSIUM AND HYDROCHLOROTHIAZIDE (Bryant Ranch Prepack), LOSARTAN POTASSIUM AND HYDROCHLOROTHIAZIDE (Bryant Ranch Prepack), LOSARTAN POTASSIUM AND HYDROCHLOROTHIAZIDE (Bryant Ranch Prepack), LOSARTAN POTASSIUM AND HYDROCHLOROTHIAZIDE (Bryant Ranch Prepack), LOSARTAN POTASSIUM AND HYDROCHLOROTHIAZIDE (Bryant Ranch Prepack), LOSARTAN POTASSIUM AND HYDROCHLOROTHIAZIDE (Camber Pharmaceuticals), LOSARTAN POTASSIUM AND HYDROCHLOROTHIAZIDE (Coupler LLC), LOSARTAN POTASSIUM AND HYDROCHLOROTHIAZIDE (Direct Rx), LOSARTAN POTASSIUM AND HYDROCHLOROTHIAZIDE (Direct Rx), LOSARTAN POTASSIUM AND HYDROCHLOROTHIAZIDE (Direct Rx), LOSARTAN POTASSIUM AND HYDROCHLOROTHIAZIDE (DirectRx), LOSARTAN POTASSIUM AND HYDROCHLOROTHIAZIDE (DirectRx), LOSARTAN POTASSIUM AND HYDROCHLOROTHIAZIDE (DirectRx), LOSARTAN POTASSIUM AND HYDROCHLOROTHIAZIDE (DirectRx), LOSARTAN POTASSIUM AND HYDROCHLOROTHIAZIDE (Direct_Rx), LOSARTAN POTASSIUM AND HYDROCHLOROTHIAZIDE (Granules Pharmaceuticals), LOSARTAN POTASSIUM AND HYDROCHLOROTHIAZIDE (Jubilant Cadista Pharmaceuticals), LOSARTAN POTASSIUM AND HYDROCHLOROTHIAZIDE (Lupin Pharmaceuticals), LOSARTAN POTASSIUM AND HYDROCHLOROTHIAZIDE (Macleods Pharmaceuticals Limited), LOSARTAN POTASSIUM AND HYDROCHLOROTHIAZIDE (NorthStar Rx LLC), LOSARTAN POTASSIUM AND HYDROCHLOROTHIAZIDE (NuCare Pharmaceuticals), LOSARTAN POTASSIUM AND HYDROCHLOROTHIAZIDE (NuCare Pharmaceuticals), LOSARTAN POTASSIUM AND HYDROCHLOROTHIAZIDE (PD-Rx Pharmaceuticals), LOSARTAN POTASSIUM AND HYDROCHLOROTHIAZIDE (PD-Rx Pharmaceuticals), LOSARTAN POTASSIUM AND HYDROCHLOROTHIAZIDE (Preferred Pharmaceuticals), LOSARTAN POTASSIUM AND HYDROCHLOROTHIAZIDE (Preferred Pharmaceuticals), LOSARTAN POTASSIUM AND HYDROCHLOROTHIAZIDE (Preferred Pharmaceuticals), LOSARTAN POTASSIUM AND HYDROCHLOROTHIAZIDE (Proficient Rx LP), LOSARTAN POTASSIUM AND HYDROCHLOROTHIAZIDE (Proficient Rx LP), LOSARTAN POTASSIUM AND HYDROCHLOROTHIAZIDE (Proficient Rx LP), LOSARTAN POTASSIUM AND HYDROCHLOROTHIAZIDE (Proficient Rx LP), LOSARTAN POTASSIUM AND HYDROCHLOROTHIAZIDE (Proficient Rx LP), LOSARTAN POTASSIUM AND HYDROCHLOROTHIAZIDE (Proficient Rx LP), LOSARTAN POTASSIUM AND HYDROCHLOROTHIAZIDE (Proficient Rx LP), LOSARTAN POTASSIUM AND HYDROCHLOROTHIAZIDE (Proficient Rx LP), LOSARTAN POTASSIUM AND HYDROCHLOROTHIAZIDE (QPharma), LOSARTAN POTASSIUM AND HYDROCHLOROTHIAZIDE (QPharma), LOSARTAN POTASSIUM AND HYDROCHLOROTHIAZIDE (Quality Care Products), LOSARTAN POTASSIUM AND HYDROCHLOROTHIAZIDE (REMEDYREPACK), LOSARTAN POTASSIUM AND HYDROCHLOROTHIAZIDE (REMEDYREPACK), LOSARTAN POTASSIUM AND HYDROCHLOROTHIAZIDE (REMEDYREPACK), LOSARTAN POTASSIUM AND HYDROCHLOROTHIAZIDE (REMEDYREPACK), LOSARTAN POTASSIUM AND HYDROCHLOROTHIAZIDE (ST. MARY'S MEDICAL PARK PHARMACY), LOSARTAN POTASSIUM AND HYDROCHLOROTHIAZIDE (Solco Healthcare US), LOSARTAN POTASSIUM AND HYDROCHLOROTHIAZIDE (Teva Pharmaceuticals USA), LOSARTAN POTASSIUM AND HYDROCHLOROTHIAZIDE (Unichem Pharmaceuticals (USA))

Classification
- Anatomical Therapeutic Chemical (ATC) classification > C CARDIOVASCULAR SYSTEM > C09 AGENTS ACTING ON THE RENIN-ANGIOTENSIN SYSTEM > C09D ANGIOTENSIN II RECEPTOR BLOCKERS (ARBs), COMBINATIONS > C09DA Angiotensin II receptor blockers (ARBs) and diuretics > C09DA01 Losartan and diuretics
- USP drug classification > Cardiovascular Agents > Cardiovascular Agents, Combinations > Hydrochlorothiazide/ Losartan Potassium
- Therapeutic category of drugs in Japan > 2  Agents affecting individual organs > 21  Cardiovascular agents > 214  Antihypertensives > 2149  Others
- Drug groups > Cardiovascular agent > DG01925  Renin-angiotensin system inhibitor
- Drug groups > Cardiovascular agent > DG03231  Antihypertensive
- Drug groups > Metabolizing enzyme substrate > DG01642  CYP2C9 substrate
- Drug classes > Cardiovascular agent > DG03231  Antihypertensive
- Drugs listed in the Japanese Pharmacopoeia > Chemicals
- Drug metabolizing enzymes and transporters [br08309.html] > Drug metabolizing enzymes

Comment
- Losartan potassium is primarily metabolized by CYP2C9.
- Therapeutic category: 2149
- ATC code: C09DA01
- Product: D07895<JP/US>

Cross-references
- PubChem: 96024591
